5-oxoprolinase (ATP-hydrolysing)
EC 3.5.2.9
Class: Hydrolases > Acting on carbon-nitrogen bonds, other than peptide bonds > In cyclic amides
Systematic name: 5-oxo-L-proline amidohydrolase (ATP-hydrolysing)
Also called: pyroglutamase (ATP-hydrolysing); oxoprolinase; pyroglutamase; 5-oxoprolinase; pyroglutamate hydrolase; pyroglutamic hydrolase; L-pyroglutamate hydrolase; 5-oxo-L-prolinase; pyroglutamase

Reaction:
* ATP + 5-oxo-L-proline + 2 H2O = ADP + phosphate + L-glutamate

Reactions in KEGG:
* ATP + 5-Oxoproline + 2 H2O <=> ADP + Orthophosphate + L-Glutamate (R00251)

Substrates:
* ATP; 5-oxo-L-proline; H2O

Products:
* ADP; phosphate; L-glutamate

Pathways:
* Glutathione metabolism (map00480)
* Metabolic pathways (map01100)

Orthologs:
* 5-oxoprolinase (ATP-hydrolysing) subunit C (pxpC, K23124): E. coli pxpC
* 5-oxoprolinase (ATP-hydrolysing) subunit A (pxpA, K07160): E. coli pxpA
* 5-oxoprolinase (ATP-hydrolysing) subunit B (pxpB, K23123): E. coli pxpB
* 5-oxoprolinase (ATP-hydrolysing) (OPLAH, OXP1, K01469): human OPLAH; budding yeast OXP1; Arabidopsis OXP1

History:
* EC 3.5.2.9 created 1976

References:
* Van der Werf P et al. Enzymatic conversion of 5-oxo-L-proline (L-pyrrolidone carboxylate) to L-glutamate coupled with cleavage of adenosine triphosphate to adenosine diphosphate, a reaction in the  -glutamyl cycle. Proc Natl Acad Sci U S A 68:2982-5 (1971) PMID:5289242
